Ritonavir
Canis lupus familiaris, Comparative Toxicogenomics Database, MeSH D019438

Ritonavir results in increased activity of protein:
- NR1I2 (PMID 27732639)

Interactions in context:
- allicin inhibits the reaction [ABCB1 protein results in increased secretion of Ritonavir] (PMID 15266218)
- hypericin inhibits the reaction [ABCB1 protein results in increased secretion of Ritonavir] (PMID 15266218)
- kaempferol inhibits the reaction [ABCB1 protein results in increased secretion of Ritonavir] (PMID 15266218)
- Quercetin inhibits the reaction [ABCB1 protein results in increased secretion of Ritonavir] (PMID 15266218)
